EC 6.1.1.4: leucine-tRNA ligase (BRENDA) (part 7 of 14)
Reaction: ATP + L-leucine + tRNALeu = AMP + diphosphate + L-leucyl-tRNALeu

kcat (continued):
- 1.8 s-1 for ATP (mutant E292F, pH 7.8, 37°C); Escherichia coli [Du 2003]
- 1.8 s-1 for L-leucine (mutant E292F, pH 7.8, 37°C); Escherichia coli [Du 2003]
- 1.8 s-1 for L-leucine (mutant Y515K, pH 8.2, 45°C); Giardia intestinalis [Zhou 2009a]
- 1.8 s-1 for L-leucine (mutant Y520A, pH 8.2, 45°C); Giardia intestinalis [Zhou 2009a]
- 1.8 s-1 for tRNALeu (mutant E292A, pH 7.8, 37°C); Escherichia coli [Du 2003]
- 1.81 s-1 for ATP (pH 6.8, 65°C, recombinant wild-type enzyme); Aquifex aeolicus [Ma 2006]
- 1.9 s-1 for L-isoleucine (37°C); Aquifex aeolicus [Zhu 2009]
- 1.9 s-1 for L-leucine (mutant E292A, pH 7.8, 37°C); Escherichia coli [Du 2003]
- 1.9 s-1 for tRNALeu (mutant E292Q, pH 7.8, 37°C); Escherichia coli [Du 2003]
- 1.9 s-1 for tRNALeu (pH 8.2, 45°C, mutant K148A); Giardia intestinalis [Zhou 2010a]
- 10.2 s-1 for L-isoleucine; Saccharomyces cerevisiae [Yao 2008a]
- 10.6 s-1 for tRNALeu (mutant enzyme L964K, at pH 8.2 and 30°C); Mycobacterium tuberculosis [Hu 2013]
- 10.6 s-1 for tRNALeu (mutant enzyme R921K, at pH 8.2 and 30°C); Mycobacterium tuberculosis [Hu 2013]
- 10.7 s-1 for L-leucine (pH 7.5, 65°C, mutant I115A); Pyrococcus horikoshii [Zhou 2010a]
- 101 s-1 for L-leucine (ATP-diphosphate exchange reaction, mutant enzyme, pH 7.8, 37°C); Escherichia coli [Chen 2000]
- 11 s-1 for L-leucine (pH 7.5, 37°C); Escherichia coli [Lue 2005]
- 12.6 s-1 for L-norvaline (37°C); Aquifex aeolicus [Zhu 2009]
- 13.3 s-1 for tRNALeu (mutant enzyme Q915A, at pH 8.2 and 30°C); Mycobacterium tuberculosis [Hu 2013]
- 13.5 s-1 for norvaline; Saccharomyces cerevisiae [Yao 2008a]
- 13.6 s-1 for tRNALeu (mutant enzyme R921A, at pH 8.2 and 30°C); Mycobacterium tuberculosis [Hu 2013]
- 13.8 s-1 for ATP (pH 7.5, 65°C, mutant I115A); Pyrococcus horikoshii [Zhou 2010a]
- 14.5 s-1 for ATP (ATP-diphosphate exchange reaction, pH 7.8, 60°C); Aquifex aeolicus [Xu 2002]
- 14.5 s-1 for tRNALeuCUN (Escherichia coli derived substrate, pH 7.0, 37°C, recombinant wild-type enzyme); Escherichia coli [Lue 2007]
- 15.5 s-1 for L-leucine (ATP-diphosphate exchange reaction, pH 7.8, 60°C); Aquifex aeolicus [Xu 2002]
- 171 s-1 for L-leucine (ATP-diphosphate exchange reaction, wild-type enzyme, pH 7.8, 37°C); Escherichia coli [Chen 2000]
- 18 s-1 for L-isoleucine (ATP-diphosphate exchange reaction, wild-type enzyme, pH 7.8, 37°C); Escherichia coli [Chen 2000]
- 19 s-1 for L-methionine (ATP-diphosphate exchange reaction, wild-type enzyme, pH 7.8, 37°C); Escherichia coli [Chen 2000]
- 2 s-1 for ATP (mutants E292Q and E292A, pH 7.8, 37°C); Escherichia coli [Du 2003]
- 2 s-1 for L-leucine (pH 7.5, 37°C); Homo sapiens [Lue 2005]
- 2 s-1 for tRNALeu (mutant E292F, pH 7.8, 37°C); Escherichia coli [Du 2003]
- 2-3.7 s-1 for Leu (aminoacylation); Neurospora crassa [Kunugi 1986]
- 2.05 s-1 for Leu-tRNALeu; Phaseolus vulgaris [Dietrich 1983]
- 2.1 s-1 for L-leucine (wild-type, pH 7.6, 30°C); Homo sapiens [Pang 2009]
- 2.2 s-1 for ATP (65°C, recombinant His6-tagged enzyme); Aquifex aeolicus [Ling 2004]
- 2.2 s-1 for ATP (mutant E292D, pH 7.8, 37°C); Escherichia coli [Du 2003]
- 2.2 s-1 for L-leucine (mutant E292Q, pH 7.8, 37°C); Escherichia coli [Du 2003]
- 2.2 s-1 for L-leucine (mutant T252Y); Escherichia coli [Tang 2009]
- 2.2 s-1 for tRNALeu (mutant E292D, pH 7.8, 37°C); Escherichia coli [Du 2003]
- 2.4 s-1 for L-leucine (mutant E292D, pH 7.8, 37°C); Escherichia coli [Du 2003]
- 2.4 s-1 for tRNALeu (mutant enzyme V910P, at pH 8.2 and 30°C); Mycobacterium tuberculosis [Hu 2013]
- 2.5 s-1 for tRNALeu (pH 8.2, 45°C, mutant W155A); Giardia intestinalis [Zhou 2010a]
- 2.6 s-1 for L-leucine (mutant Y515A, pH 8.2, 45°C); Giardia intestinalis [Zhou 2009a]
- 2.6 s-1 for tRNACAGLeu (pH 7.8, 37°C, recombinant wild-type enzyme); Homo sapiens [Yan 2015]
- 2.7 s-1 for L-leucine (recombinant mitochondrial isozyme, pH 7.6, 37°C); Homo sapiens [Bullard 2000]
- 2.7 s-1 for L-leucine (wild-type, pH 8.2, 45°C); Giardia intestinalis [Zhou 2009a]
- 2.7 s-1 for tRNALeu (mutant lacking residues Q281 to D294, 45°C); Giardia intestinalis [Zhou 2009b]
- 2.7 s-1 for tRNALeu (mutant lacking residues S295 to L304, 45°C); Giardia intestinalis [Zhou 2009b]
- 2.7 s-1 for tRNALeu (wild-type, 45°C); Giardia intestinalis [Zhou 2009b]
- 2.8 s-1 for L-leucine (mutant lacking residues Q281 to D294, 45°C); Giardia intestinalis [Zhou 2009b]
- 2.8 s-1 for L-leucine (mutant lacking residues S295 to L304, 45°C); Giardia intestinalis [Zhou 2009b]
- 2.8 s-1 for L-leucine (wild-type, 45°C); Giardia intestinalis [Zhou 2009b]
- 2.8 s-1 for tRNALeu (pH 8.2, 45°C, mutant E165A); Giardia intestinalis [Zhou 2010a]
- 2.8 s-1 for tRNALeu (pH 8.2, 45°C, mutant K166A); Giardia intestinalis [Zhou 2010a]
- 2.8 s-1 for tRNAUAALeu (pH 7.8, 30°C, recombinant mutant K452E); Mesomycoplasma mobile [Yan 2015]
- 2.9 s-1 for tRNALeu (wild-type enzyme, pH 7.8, 37°C); Escherichia coli [Chen 2000]
- 20-50 s-1 for Leu (ATP-diphosphate exchange reaction); Neurospora crassa [Kunugi 1986]
- 21 s-1 for tRNALeuCUN (Escherichia coli derived substrate, pH 7.0, 37°C, recombinant mutant L570R); Escherichia coli [Lue 2007]
- 23.8 s-1 for Leu-tRNALeu; Cyberlindnera jadinii [Murasugi 1975]
- 24 s-1 for tRNALeuCUN (Escherichia coli derived substrate, pH 7.0, 37°C, recombinant mutant L570F); Escherichia coli [Lue 2007]
- 25.8 s-1 for L-leucine (pH 7.6, 37°C, wild-type enzyme); Homo sapiens [Chen 2011]
- 26.2 s-1 for L-leucine (pH 7.6, 37°C, mutant D399A); Homo sapiens [Chen 2011]
- 26.3 s-1 for L-leucine (37°C); Aquifex aeolicus [Zhu 2009]
- 28.1 s-1 for L-leucine (pH 8.2, 45°C, mutant K170A); Giardia intestinalis [Zhou 2010a]
- 28.4 s-1 for L-leucine (pH 8.2, 45°C, mutant K148A); Giardia intestinalis [Zhou 2010a]
- 28.7 s-1 for L-leucine (pH 8.2, 45°C, mutant K166A); Giardia intestinalis [Zhou 2010a]
- 28.9 s-1 for L-leucine (pH 8.2, 45°C, mutant K144A); Giardia intestinalis [Zhou 2010a]
- 29.7 s-1 for L-leucine (pH 8.2, 45°C, mutant E165A); Giardia intestinalis [Zhou 2010a]
- 29.8 s-1 for ATP (pH 8.2, 45°C, mutant W155A); Giardia intestinalis [Zhou 2010a]
- 29.9 s-1 for L-leucine (pH 8.2, 45°C, mutant K139A); Giardia intestinalis [Zhou 2010a]
- 3 s-1 for ATP (pH 7.5, 65°C, mutant K100A/Y105A); Pyrococcus horikoshii [Zhou 2010a]
- 3 s-1 for L-leucine (recombinant enzyme); Escherichia coli [Chen 1999]
- 3 s-1 for L-leucine (wild-type enzyme, pH 7.8, 37°C); Escherichia coli [Chen 2000]
- 3 s-1 for tRNALeuCUN (Escherichia coli derived substrate, pH 7.0, 37°C, recombinant mutant K600F); Homo sapiens [Lue 2007]
- 3.1 s-1 for ATP (mutant lacking residues Q281 to D294, 45°C); Giardia intestinalis [Zhou 2009b]
- 3.1 s-1 for ATP (mutant lacking residues S295 to L304, 45°C); Giardia intestinalis [Zhou 2009b]
- 3.1 s-1 for ATP (wild-type, 45°C); Giardia intestinalis [Zhou 2009b]
- 3.1 s-1 for L-leucine (pH 7.5, 65°C, mutant E114A); Pyrococcus horikoshii [Zhou 2010a]
- 3.1 s-1 for L-leucine (pH 7.5, 65°C, mutant K100A/Y105A); Pyrococcus horikoshii [Zhou 2010a]
- 3.15 s-1 for Leu-tRNALeu; Phaseolus vulgaris [Souciet 1982]
- 3.2 s-1 for L-leucine (pH 7.5, 65°C, mutant D98A); Pyrococcus horikoshii [Zhou 2010a]
- 3.2 s-1 for L-methionine (37°C); Aquifex aeolicus [Zhu 2009]
- 3.2 s-1 for tRNALeu(UAA) (pH 7.5, 37°C, wild-type enzyme); Escherichia coli [Zhai 2005]
- 3.2 s-1 for tRNALeuCUN (Escherichia coli derived substrate, pH 7.0, 37°C, recombinant mutant K600R); Homo sapiens [Lue 2007]
- 3.2 s-1 for tRNAUAALeu (pH 7.8, 30°C, recombinant mutant K452A); Mesomycoplasma mobile [Yan 2015]
- 3.3 s-1 for ATP (ATP-diphosphate exchange reaction, pH 7.8, 37°C); Aquifex aeolicus [Xu 2002]
- 3.3 s-1 for tRNAUAALeu (pH 7.8, 30°C, recombinant wild-type enzyme); Mesomycoplasma mobile [Yan 2015]
- 3.4 s-1 for L-leucine (native enzyme); Escherichia coli [Chen 1999]
- 3.4 s-1 for L-leucine (pH 7.5, 65°C, mutant F119A); Pyrococcus horikoshii [Zhou 2010a]
- 3.4 s-1 for tRNALeu (recombinant enzyme); Escherichia coli [Chen 1999]
- 3.5 s-1 for L-leucine (ATP-diphosphate exchange reaction, pH 7.8, 37°C); Aquifex aeolicus [Xu 2002]
- 3.6 s-1 for ATP (recombinant enzyme); Escherichia coli [Chen 1999]
- 3.6 s-1 for ATP (wild-type enzyme, pH 7.8, 37°C); Escherichia coli [Chen 2000]
- 3.8 s-1 for L-leucine (pH 7.5, 65°C, mutant T101A); Pyrococcus horikoshii [Zhou 2010a]
- 3.9 s-1 for ATP (aminoacylation reaction, pH 7.8, 37°C); Aquifex aeolicus [Xu 2002]
- 3.9 s-1 for L-leucine (pH 7.5, 65°C, mutant K100A); Pyrococcus horikoshii [Zhou 2010a]
- 3.9 s-1 for tRNALeu (native enzyme); Escherichia coli [Chen 1999]
- 30.1 s-1 for ATP (pH 8.2, 45°C, mutant S153A); Giardia intestinalis [Zhou 2010a]
- 31 s-1 for ATP (pH 8.2, 45°C, mutant K170A); Giardia intestinalis [Zhou 2010a]
- 31.3 s-1 for ATP (pH 8.2, 45°C, mutant E165A); Giardia intestinalis [Zhou 2010a]
- 31.5 s-1 for ATP (pH 8.2, 45°C, mutant K141A); Giardia intestinalis [Zhou 2010a]
- 31.7 s-1 for L-leucine (pH 8.2, 45°C, mutant K142A); Giardia intestinalis [Zhou 2010a]
- 31.8 s-1 for ATP (pH 8.2, 45°C, mutant K144A); Giardia intestinalis [Zhou 2010a]
- 31.9 s-1 for L-leucine (pH 8.2, 45°C, mutant W155A); Giardia intestinalis [Zhou 2010a]
- 32.1 s-1 for ATP (pH 8.2, 45°C, mutant K148A); Giardia intestinalis [Zhou 2010a]
- 32.3 s-1 for ATP (pH 8.2, 45°C, mutant K166A); Giardia intestinalis [Zhou 2010a]
- 32.5 s-1 for L-leucine (pH 8.2, 45°C, mutant S153A); Giardia intestinalis [Zhou 2010a]
- 33.1 s-1 for L-leucine (pH 8.2, 45°C, mutant K141A); Giardia intestinalis [Zhou 2010a]
- 33.2 s-1 for ATP (pH 8.2, 45°C, mutant K139A); Giardia intestinalis [Zhou 2010a]
- 34.4 s-1 for ATP (pH 8.2, 45°C, mutant D173A); Giardia intestinalis [Zhou 2010a]
- 36.2 s-1 for ATP (pH 8.2, 45°C, mutant K142A); Giardia intestinalis [Zhou 2010a]
- 36.3 s-1 for L-leucine (pH 8.2, 45°C, mutant D173A); Giardia intestinalis [Zhou 2010a]
- 37.5 s-1 for L-leucine; Saccharomyces cerevisiae [Yao 2008a]
- 4 s-1 for ATP (pH 7.5, 65°C, mutant F119A); Pyrococcus horikoshii [Zhou 2010a]
- 4.1 s-1 for L-leucine (pH 7.5, 65°C, mutant V108A); Pyrococcus horikoshii [Zhou 2010a]
- 4.2 s-1 for ATP (native enzyme); Escherichia coli [Chen 1999]
- 4.2 s-1 for ATP (pH 7.5, 65°C, mutant V108A); Pyrococcus horikoshii [Zhou 2010a]
- 4.2 s-1 for tRNAUAALeu (pH 7.5, 37°C, recombinant wild-type enzyme); Escherichia coli [Yan 2015]
- 4.3 s-1 for ATP (pH 7.5, 65°C, mutant D98A); Pyrococcus horikoshii [Zhou 2010a]
- 4.3 s-1 for ATP (pH 7.5, 65°C, mutant E114A); Pyrococcus horikoshii [Zhou 2010a]
- 4.3 s-1 for L-leucine (pH 7.5, 65°C, mutant Y105A); Pyrococcus horikoshii [Zhou 2010a]
- 4.4 s-1 for L-leucine (pH 7.5, 65°C, mutant N96A); Pyrococcus horikoshii [Zhou 2010a]
- 4.6 s-1 for ATP (pH 7.5, 65°C, mutant K100A); Pyrococcus horikoshii [Zhou 2010a]
- 4.6 s-1 for L-leucine (37°C, pH 7.8, mutant enzyme T25D); Escherichia coli [Xu 2004a]
- 4.6 s-1 for L-leucine (pH 7.5, 65°C, mutant K100A/Y109A); Pyrococcus horikoshii [Zhou 2010a]
- 4.7 s-1 for ATP (pH 7.5, 65°C, mutant D121A); Pyrococcus horikoshii [Zhou 2010a]
- 4.7 s-1 for L-leucine (pH 7.5, 65°C, mutant R106A); Pyrococcus horikoshii [Zhou 2010a]
- 4.7 s-1 for L-leucine (pH 7.5, 65°C, mutant Y109A); Pyrococcus horikoshii [Zhou 2010a]
- 4.7 s-1 for tRNALeu (37°C, pH 7.8, mutant enzyme T25D); Escherichia coli [Xu 2004a]
- 4.8 s-1 for ATP (37°C, pH 7.8, mutant enzyme T25D); Escherichia coli [Xu 2004a]
- 4.8 s-1 for ATP (pH 7.5, 65°C, mutant Y109A); Pyrococcus horikoshii [Zhou 2010a]
- 4.8 s-1 for tRNAGAGLeu (pH 7.5, 37°C, recombinant mutant K671A); Escherichia coli [Yan 2015]
- 4.8 s-1 for tRNAGAGLeu (pH 7.5, 37°C, recombinant mutant R672A); Escherichia coli [Yan 2015]
- 4.9 s-1 for ATP (37°C, pH 7.8, mutant enzyme T252E); Escherichia coli [Xu 2004a]
- 4.9 s-1 for ATP (pH 7.5, 65°C, mutant K100A/Y109A); Pyrococcus horikoshii [Zhou 2010a]
- 4.9 s-1 for ATP (wild-type enzyme, pH 7.8, 37°C); Escherichia coli [Du 2003]
- 4.9 s-1 for L-leucine (37°C, pH 7.8, mutant enzyme T252E); Escherichia coli [Xu 2004a]
- 4.9 s-1 for tRNAGAGLeu (pH 7.5, 37°C, recombinant wild-type enzyme); Escherichia coli [Yan 2015]
- 5 s-1 for ATP (37°C, pH 7.8, native enzyme); Escherichia coli [Xu 2004a]
- 5 s-1 for ATP (pH 7.5, 65°C, mutant T101A); Pyrococcus horikoshii [Zhou 2010a]
- 5 s-1 for ATP (wild-type enzyme, pH 7.8, 37°C); Escherichia coli [Chen 2001]
- 5 s-1 for tRNALeu (mutant enzyme L949K, at pH 8.2 and 30°C); Mycobacterium tuberculosis [Hu 2013]
- 5 s-1 for tRNALeu (mutant enzyme Q915K, at pH 8.2 and 30°C); Mycobacterium tuberculosis [Hu 2013]
- 5 s-1 for tRNALeu (wild-type enzyme); Saccharomyces cerevisiae [Nawaz 2007]
- 5 s-1 for tRNALeu (wild-type enzyme, pH 7.8, 37°C); Escherichia coli [Du 2003]
- 5.1 s-1 for ATP (pH 7.5, 65°C, mutant N96A); Pyrococcus horikoshii [Zhou 2010a]
- 5.1 s-1 for L-leucine (37°C, pH 7.8, native enzyme); Escherichia coli [Xu 2004a]
- 5.1 s-1 for L-leucine (mutant enzyme T252S, aminoacylation); Escherichia coli [Mursinna 2004]
- 5.1 s-1 for L-leucine (pH 7.5, 65°C, mutant R97A); Pyrococcus horikoshii [Zhou 2010a]
- 5.1 s-1 for L-leucine (pH 7.5, 65°C, mutant W103A); Pyrococcus horikoshii [Zhou 2010a]
- 5.1 s-1 for L-leucine (wild-type enzyme, pH 7.8, 37°C); Escherichia coli [Du 2003]
- 5.1 s-1 for tRNALeu (37°C, pH 7.8, mutant enzyme T252E); Escherichia coli [Xu 2004a]
- 5.1 s-1 for tRNALeu (37°C, pH 7.8, native enzyme); Escherichia coli [Xu 2004a]
- 5.1 s-1 for tRNALeu (wild-type enzyme, pH 7.8, 37°C); Escherichia coli [Chen 2001]
- 5.2 s-1 for L-leucine (pH 7.5, 65°C, mutant E113A); Pyrococcus horikoshii [Zhou 2010a]
- 5.2 s-1 for L-leucine (wild-type enzyme, pH 7.8, 37°C); Escherichia coli [Chen 2001]
- 5.2 s-1 for tRNALeu(UAA) (pH 7.5, 37°C, mutant enzyme T247S/T248S); Escherichia coli [Zhai 2005]
- 5.4 s-1 for ATP (pH 7.5, 65°C, mutant R106A); Pyrococcus horikoshii [Zhou 2010a]
- 5.5 s-1 for ATP (pH 7.5, 65°C, mutant R97A); Pyrococcus horikoshii [Zhou 2010a]
- 5.6 s-1 for L-leucine (mutant D399A, pH 7.6, 30°C); Homo sapiens [Pang 2009]
- 5.6 s-1 for L-leucine (pH 7.5, 65°C, mutant I104A); Pyrococcus horikoshii [Zhou 2010a]
- 5.6 s-1 for tRNALeu (mutant enzyme L949A, at pH 8.2 and 30°C); Mycobacterium tuberculosis [Hu 2013]
- 5.8 s-1 for ATP (pH 7.5, 65°C, mutant E113A); Pyrococcus horikoshii [Zhou 2010a]
- 5.9 s-1 for L-leucine (pH 8.2, 45°C, mutant Q154A); Giardia intestinalis [Zhou 2010a]
- 54.6 s-1 for L-leucine (pH 8.2, 45°C, mutant E167A); Giardia intestinalis [Zhou 2010a]
- 6 s-1 for L-leucine (pH 7.5, 65°C, mutant D121A); Pyrococcus horikoshii [Zhou 2010a]
- 6 s-1 for L-leucine (pH 7.5, 65°C, wild-type enzyme); Pyrococcus horikoshii [Zhou 2010a]
- 6.1 s-1 for L-leucine (wild-type enzyme, aminoacylation); Escherichia coli [Mursinna 2004]
- 6.1 s-1 for tRNALeu(UAA) (wild-type enzyme, aminoacylation); Escherichia coli [Mursinna 2004]
- 6.2 s-1 for L-leucine (mutant enzyme T252V, aminoacylation); Escherichia coli [Mursinna 2004]
- 6.2 s-1 for L-leucine (pH 8.2, 45°C, mutant K152A); Giardia intestinalis [Zhou 2010a]
- 6.3 s-1 for tRNALeu(UAA) (mutant enzyme T252V, aminoacylation); Escherichia coli [Mursinna 2004]
- 6.5 s-1 for ATP (pH 7.5, 65°C, mutant Y105A); Pyrococcus horikoshii [Zhou 2010a]
- 6.5 s-1 for tRNALeu(UAA) (mutant enzyme T252S, aminoacylation); Escherichia coli [Mursinna 2004]
- 6.8 s-1 for ATP (pH 7.5, 65°C, wild-type enzyme); Pyrococcus horikoshii [Zhou 2010a]
- 6.9 s-1 for L-isoleucine (ATP-diphosphate exchange reaction, mutant enzyme, pH 7.8, 37°C); Escherichia coli [Chen 2000]
- 60.2 s-1 for ATP (pH 8.2, 45°C, mutant E167A); Giardia intestinalis [Zhou 2010a]
- 7 s-1 for Ile-tRNALeu (wild type enzyme, in 100 mM HEPES (pH 7.8), 10 mM MgCl2, at 37°C); Escherichia coli [Tan 2013]
- 7 s-1 for tRNALeu (mutant enzyme V910A, at pH 8.2 and 30°C); Mycobacterium tuberculosis [Hu 2013]
- 7.2 s-1 for tRNALeu (mutant enzyme L964A, at pH 8.2 and 30°C); Mycobacterium tuberculosis [Hu 2013]
- 7.4 s-1 for ATP (pH 7.5, 65°C, mutant I104A); Pyrococcus horikoshii [Zhou 2010a]
- 7.4 s-1 for ATP (pH 7.5, 65°C, mutant W103A); Pyrococcus horikoshii [Zhou 2010a]
- 7.4 s-1 for Ile-tRNALeu (mutant enzyme R286E, in 100 mM HEPES (pH 7.8), 10 mM MgCl2, at 37°C); Escherichia coli [Tan 2013]
- 7.5 s-1 for ATP (pH 8.2, 45°C, mutant Q154A); Giardia intestinalis [Zhou 2010a]
- 7.6 s-1 for Ile-tRNALeu (mutant enzyme R185E, in 100 mM HEPES (pH 7.8), 10 mM MgCl2, at 37°C); Escherichia coli [Tan 2013]
- 7.6 s-1 for L-methionine (ATP-diphosphate exchange reaction, mutant enzyme, pH 7.8, 37°C); Escherichia coli [Chen 2000]
- 7.7 s-1 for ATP (pH 7.5, 65°C, mutant T118A); Pyrococcus horikoshii [Zhou 2010a]
- 7.8 s-1 for tRNALeu (wild type enzyme, at pH 8.2 and 30°C); Mycobacterium tuberculosis [Hu 2013]
- 73.7 s-1 for L-leucine (wild type enzyme, in 100 mM HEPES (pH 7.8), 10 mM MgCl2, at 37°C); Escherichia coli [Tan 2013]
- 8.1 s-1 for ATP (pH 8.2, 45°C, mutant K152A); Giardia intestinalis [Zhou 2010a]
- 8.1 s-1 for L-leucine (pH 7.5, 65°C, mutant T118A); Pyrococcus horikoshii [Zhou 2010a]
- 8.8 s-1 for Ile-tRNALeu (mutant enzyme E184R, in 100 mM HEPES (pH 7.8), 10 mM MgCl2, at 37°C); Escherichia coli [Tan 2013]
- 9.2 s-1 for tRNALeu (mutant enzyme V910W, at pH 8.2 and 30°C); Mycobacterium tuberculosis [Hu 2013]
- 9.6 s-1 for tRNALeu (pH 7.5, 37°C, recombinant wild-type enzyme); Escherichia coli [Vu 2007]
- 9.8 s-1 for tRNALeuCUN (Escherichia coli derived substrate, pH 7.0, 37°C, recombinant mutant L570K); Escherichia coli [Lue 2007]

kcat/KM:
- 0.0108 mM-1 s-1 for L-leucine (isoform LeuRS2, in 20 mM Tris-HCl, pH 9.0, 3.5 M KCl, 30 mM MgCl2, 1 mM dithiohtreitol, at 40°C); Natrialba magadii [Fang 2014]
- 0.016 mM-1 s-1 for L-isoleucyl-tRNALeu (mutant Y515A, pH 7.5, 37°C); Giardia intestinalis [Zhou 2009a]
- 0.028 mM-1 s-1 for L-isoleucyl-tRNALeu (mutant Y520A, pH 7.5, 37°C); Giardia intestinalis [Zhou 2009a]
- 0.0318 mM-1 s-1 for Natrialba magadii tRNALeu(CAA) (isoform LeuRS2, in 20 mM Tris-HCl, pH 9.0, 3.5 M KCl, 30 mM MgCl2, 1 mM dithiohtreitol, at 40°C); Natrialba magadii [Fang 2014]
- 0.063 mM-1 s-1 for L-isoleucyl-tRNALeu (mutant Y520H, pH 7.5, 37°C); Giardia intestinalis [Zhou 2009a]
- 0.0724 mM-1 s-1 for L-leucyl-Pyrococcus horikoshii tRNALeu(GAG) (isoform LeuRS2, in 20 mM Tris-HCl, pH 9.0, 3.5 M KCl, 30 mM MgCl2, 1 mM dithiohtreitol, at 40°C); Natrialba magadii [Fang 2014]
- 0.16 mM-1 s-1 for L-isoleucine (wild-type, pH 7.6, 30°C); Homo sapiens [Pang 2009]
- 0.165 mM-1 s-1 for L-isoleucyl-tRNALeu (wild-type, pH 7.5, 37°C); Giardia intestinalis [Zhou 2009a]
- 0.17 mM-1 s-1 for L-isoleucine (mutant D399A, pH 7.6, 30°C); Homo sapiens [Pang 2009]
- 0.181 mM-1 s-1 for L-leucine (mutant Y520E, pH 8.2, 45°C); Giardia intestinalis [Zhou 2009a]
- 0.185 mM-1 s-1 for L-leucine (mutant Y515E, pH 8.2, 45°C); Giardia intestinalis [Zhou 2009a]
- 0.199 mM-1 s-1 for Natrialba magadii tRNALeu(GAG) (isoform LeuRS2, in 20 mM Tris-HCl, pH 9.0, 3.5 M KCl, 30 mM MgCl2, 1 mM dithiohtreitol, at 40°C); Natrialba magadii [Fang 2014]
- 0.203 mM-1 s-1 for L-leucine (mutant Y520H, pH 8.2, 45°C); Giardia intestinalis [Zhou 2009a]
- 0.225 mM-1 s-1 for L-leucine (mutant Y515K, pH 8.2, 45°C); Giardia intestinalis [Zhou 2009a]
- 0.3 mM-1 s-1 for L-leucine (mutant Y520A, pH 8.2, 45°C); Giardia intestinalis [Zhou 2009a]
- 0.442 mM-1 s-1 for L-leucine (wild-type, pH 8.2, 45°C); Giardia intestinalis [Zhou 2009a]
- 0.481 mM-1 s-1 for L-leucine (mutant Y515A, pH 8.2, 45°C); Giardia intestinalis [Zhou 2009a]
- 1013 mM-1 s-1 for L-leucine (pH 7.5, 65°C, wild-type enzyme); Pyrococcus horikoshii [Zhou 2010a]
- 11.1 mM-1 s-1 for ATP (pH 8.2, 45°C, mutant Q154A); Giardia intestinalis [Zhou 2010a]
- 11.5 mM-1 s-1 for ATP (pH 7.5, 65°C, mutant E114A); Pyrococcus horikoshii [Zhou 2010a]
- 11.8 mM-1 s-1 for ATP (pH 7.5, 65°C, wild-type enzyme); Pyrococcus horikoshii [Zhou 2010a]
- 11.9 mM-1 s-1 for ATP (pH 7.5, 65°C, mutant D98A); Pyrococcus horikoshii [Zhou 2010a]
- 110 mM-1 s-1 for tRNAGAGLeu (pH 7.5, 37°C, recombinant mutant R668E); Escherichia coli [Yan 2015]
- 110 mM-1 s-1 for tRNAGAGLeu (pH 7.8, 37°C, recombinant wild-type enzyme); Pyrococcus horikoshii [Yan 2015]
- 1100 mM-1 s-1 for tRNAGAGLeu (pH 7.8, 65°C, recombinant mutant R94E); Aquifex aeolicus [Yan 2015]
- 12 mM-1 s-1 for ATP (pH 7.5, 65°C, mutant V108A); Pyrococcus horikoshii [Zhou 2010a]
- 12.1 mM-1 s-1 for ATP (pH 7.5, 65°C, mutant Y105A); Pyrococcus horikoshii [Zhou 2010a]
- 1277 mM-1 s-1 for L-leucine (pH 7.5, 65°C, mutant T118A); Pyrococcus horikoshii [Zhou 2010a]
- 128.7 mM-1 s-1 for tRNALeu (mutant lacking residues Q281 to D294, 45°C); Giardia intestinalis [Zhou 2009b]
- 13 mM-1 s-1 for L-norvaline (37°C); Aquifex aeolicus [Zhu 2009]
- 13.1 mM-1 s-1 for ATP (pH 7.5, 65°C, mutant T101A); Pyrococcus horikoshii [Zhou 2010a]
- 13.5 mM-1 s-1 for ATP (pH 7.5, 65°C, mutant K100A/Y109A); Pyrococcus horikoshii [Zhou 2010a]
- 13.8 mM-1 s-1 for ATP (pH 7.5, 65°C, mutant N96A); Pyrococcus horikoshii [Zhou 2010a]
- 130 mM-1 s-1 for tRNAGAGLeu (pH 7.8, 37°C, recombinant mutant K698A); Pyrococcus horikoshii [Yan 2015]
- 132 mM-1 s-1 for tRNALeu (pH 8.2, 45°C, mutant K139A); Giardia intestinalis [Zhou 2010a]
- 136 mM-1 s-1 for tRNALeu (pH 8.2, 45°C, mutant D173A); Giardia intestinalis [Zhou 2010a]
- 140 mM-1 s-1 for tRNAGAGLeu (pH 7.5, 37°C, recombinant mutant R668A/R672A); Escherichia coli [Yan 2015]
- 15.7 mM-1 s-1 for ATP (pH 7.5, 65°C, mutant W103A); Pyrococcus horikoshii [Zhou 2010a]
- 1500 mM-1 s-1 for tRNAUAALeu (pH 7.8, 30°C, recombinant mutant K452E); Mesomycoplasma mobile [Yan 2015]
- 157 mM-1 s-1 for tRNALeu (pH 8.2, 45°C, mutant K141A); Giardia intestinalis [Zhou 2010a]
- 162.5 mM-1 s-1 for tRNALeu (pH 8.2, 45°C, recombinant mutant R338A); Giardia intestinalis [Zhou 2010b]
- 1686 mM-1 s-1 for L-leucine (pH 8.2, 45°C, mutant Q154A); Giardia intestinalis [Zhou 2010a]
- 17 mM-1 s-1 for ATP (pH 7.5, 65°C, mutant R97A); Pyrococcus horikoshii [Zhou 2010a]
- 1700 mM-1 s-1 for tRNAGAGLeu (pH 7.8, 65°C, recombinant mutant R94A); Aquifex aeolicus [Yan 2015]
- 178.6 mM-1 s-1 for tRNALeu (pH 8.2, 45°C, recombinant mutant T341A); Giardia intestinalis [Zhou 2010b]
- 18.2 mM-1 s-1 for ATP (pH 7.5, 65°C, mutant R106A); Pyrococcus horikoshii [Zhou 2010a]
- 183.2 mM-1 s-1 for tRNALeu (mutant enzyme L949K, at pH 8.2 and 30°C); Mycobacterium tuberculosis [Hu 2013]
- 186 mM-1 s-1 for L-leucine (mutant lacking residues Q281 to D294, 45°C); Giardia intestinalis [Zhou 2009b]
- 186.4 mM-1 s-1 for tRNALeu (pH 8.2, 45°C, recombinant mutant T341R); Giardia intestinalis [Zhou 2010b]
- 1889 mM-1 s-1 for L-leucine (pH 8.2, 45°C, mutant K144A); Giardia intestinalis [Zhou 2010a]
- 1890 mM-1 s-1 for L-leucine (wild type enzyme, in 100 mM HEPES (pH 7.8), 10 mM MgCl2, at 37°C); Escherichia coli [Tan 2013]
- 1892 mM-1 s-1 for L-leucine (pH 8.2, 45°C, mutant E165A); Giardia intestinalis [Zhou 2010a]
- 190 mM-1 s-1 for tRNAGAGLeu (pH 7.5, 37°C, recombinant mutant R672E); Escherichia coli [Yan 2015]
- 1900 mM-1 s-1 for tRNAUAALeu (pH 7.8, 30°C, recombinant mutant K452A); Mesomycoplasma mobile [Yan 2015]
- 1910 mM-1 s-1 for L-leucine (pH 7.5, 65°C, mutant I115A); Pyrococcus horikoshii [Zhou 2010a]
- 193 mM-1 s-1 for tRNALeu (pH 8.2, 45°C, recombinant mutant D444A); Giardia intestinalis [Zhou 2010b]
- 1952 mM-1 s-1 for L-leucine (pH 8.2, 45°C, mutant K166A); Giardia intestinalis [Zhou 2010a]
- 1980 mM-1 s-1 for L-leucine (pH 8.2, 45°C, mutant K139A); Giardia intestinalis [Zhou 2010a]
- 1993 mM-1 s-1 for L-leucine (pH 8.2, 45°C, mutant K170A); Giardia intestinalis [Zhou 2010a]
- 2.2 mM-1 s-1 for ATP (mutant lacking residues S295 to L304, 45°C); Giardia intestinalis [Zhou 2009b]
- 2.7 mM-1 s-1 for L-isoleucine (37°C); Aquifex aeolicus [Zhu 2009]
- 2000 mM-1 s-1 for tRNAGAGLeu (pH 7.5, 37°C, recombinant mutant K671A); Escherichia coli [Yan 2015]
- 2000 mM-1 s-1 for tRNAGAGLeu (pH 7.5, 37°C, recombinant mutant R672A); Escherichia coli [Yan 2015]
- 2044 mM-1 s-1 for L-leucine (pH 8.2, 45°C, mutant S153A); Giardia intestinalis [Zhou 2010a]
- 210 mM-1 s-1 for tRNALeu (pH 8.2, 45°C, mutant Q154A); Giardia intestinalis [Zhou 2010a]
- 2186 mM-1 s-1 for L-leucine (pH 8.2, 45°C, mutant K142A); Giardia intestinalis [Zhou 2010a]
- 220 mM-1 s-1 for tRNAGAGLeu (pH 7.8, 65°C, recombinant mutant R94E/R98E); Aquifex aeolicus [Yan 2015]
- 2200 mM-1 s-1 for L-leucine (pH 8.2, 45°C, mutant D173A); Giardia intestinalis [Zhou 2010a]
- 2200 mM-1 s-1 for tRNAUAALeu (pH 7.8, 30°C, recombinant wild-type enzyme); Mesomycoplasma mobile [Yan 2015]
- 2230 mM-1 s-1 for tRNAGAGLeu (pH 7.5, 37°C, recombinant wild-type enzyme); Escherichia coli [Yan 2015]
- 2290 mM-1 s-1 for L-leucine (pH 8.2, 45°C, mutant K148A); Giardia intestinalis [Zhou 2010a]
- 245 mM-1 s-1 for tRNALeu (pH 8.2, 45°C, mutant E167A); Giardia intestinalis [Zhou 2010a]
- 2508 mM-1 s-1 for L-leucine (pH 8.2, 45°C, mutant K141A); Giardia intestinalis [Zhou 2010a]
- 255 mM-1 s-1 for tRNALeu (pH 8.2, 45°C, mutant K152A); Giardia intestinalis [Zhou 2010a]
- 2583 mM-1 s-1 for L-leucine (pH 8.2, 45°C, mutant K152A); Giardia intestinalis [Zhou 2010a]
- 26.8 mM-1 s-1 for ATP (pH 8.2, 45°C, mutant E165A); Giardia intestinalis [Zhou 2010a]
- 260.9 mM-1 s-1 for tRNALeu (mutant enzyme V910P, at pH 8.2 and 30°C); Mycobacterium tuberculosis [Hu 2013]
- 2600 mM-1 s-1 for tRNAGAGLeu (pH 7.8, 65°C, recombinant mutant R98E); Aquifex aeolicus [Yan 2015]
- 2600 mM-1 s-1 for tRNAUAALeu (pH 7.5, 37°C, recombinant wild-type enzyme); Escherichia coli [Yan 2015]
- 2615 mM-1 s-1 for tRNALeu (mutant enzyme R921A, at pH 8.2 and 30°C); Mycobacterium tuberculosis [Hu 2013]
- 2681 mM-1 s-1 for L-leucine (pH 8.2, 45°C, mutant W155A); Giardia intestinalis [Zhou 2010a]
- 275 mM-1 s-1 for tRNALeu (pH 8.2, 45°C, mutant K170A); Giardia intestinalis [Zhou 2010a]
- 275 mM-1 s-1 for tRNALeu (pH 8.2, 45°C, mutant S153A); Giardia intestinalis [Zhou 2010a]
- 28.3 mM-1 s-1 for ATP (pH 8.2, 45°C, mutant E167A); Giardia intestinalis [Zhou 2010a]
- 286 mM-1 s-1 for L-leucine (pH 7.5, 65°C, mutant F119A); Pyrococcus horikoshii [Zhou 2010a]
- 3.3 mM-1 s-1 for L-methionine (37°C); Aquifex aeolicus [Zhu 2009]
- 3.34 mM-1 s-1 for L-leucyl-Pyrococcus horikoshii tRNALeu(GAG) (isoform LeuRS1, in 20 mM Tris-HCl, pH 9.0, 3.5 M KCl, 30 mM MgCl2, 1 mM dithiohtreitol, at 40°C); Natrialba magadii [Fang 2014]
- 3.6 mM-1 s-1 for ATP (mutant lacking residues Q281 to D294, 45°C); Giardia intestinalis [Zhou 2009b]
- 30 mM-1 s-1 for tRNAGAGLeu (pH 7.5, 37°C, recombinant mutant R668E/R672E); Escherichia coli [Yan 2015]
- 30 mM-1 s-1 for tRNAGAGLeu (pH 7.8, 37°C, recombinant mutant K696A); Pyrococcus horikoshii [Yan 2015]
- 3100 mM-1 s-1 for Ile-tRNALeu (mutant enzyme R286E, in 100 mM HEPES (pH 7.8), 10 mM MgCl2, at 37°C); Escherichia coli [Tan 2013]
- 311 mM-1 s-1 for L-leucine (wild-type, 45°C); Giardia intestinalis [Zhou 2009b]
- 33.5 mM-1 s-1 for ATP (pH 8.2, 45°C, mutant D173A); Giardia intestinalis [Zhou 2010a]
- 330 mM-1 s-1 for tRNACAGLeu (pH 7.8, 37°C, recombinant mutant R668A); Homo sapiens [Yan 2015]
- 3300 mM-1 s-1 for Ile-tRNALeu (wild type enzyme, in 100 mM HEPES (pH 7.8), 10 mM MgCl2, at 37°C); Escherichia coli [Tan 2013]
- 337 mM-1 s-1 for tRNALeu (pH 8.2, 45°C, mutant E165A); Giardia intestinalis [Zhou 2010a]
- 3370 mM-1 s-1 for L-leucine (pH 8.2, 45°C, mutant E167A); Giardia intestinalis [Zhou 2010a]
- 340 mM-1 s-1 for tRNAUAALeu (pH 7.8, 30°C, recombinant mutant K456E); Mesomycoplasma mobile [Yan 2015]
- 346 mM-1 s-1 for tRNALeu (pH 8.2, 45°C, mutant K166A); Giardia intestinalis [Zhou 2010a]
- 3500 mM-1 s-1 for Ile-tRNALeu (mutant enzyme E184R, in 100 mM HEPES (pH 7.8), 10 mM MgCl2, at 37°C); Escherichia coli [Tan 2013]
- 3500 mM-1 s-1 for tRNACAGLeu (pH 7.8, 37°C, recombinant wild-type enzyme); Homo sapiens [Yan 2015]
- 352 mM-1 s-1 for tRNALeu (pH 8.2, 45°C, mutant W155A); Giardia intestinalis [Zhou 2010a]
- 38 mM-1 s-1 for tRNALeu (pH 8.2, 45°C, mutant K144A); Giardia intestinalis [Zhou 2010a]
- 38.7 mM-1 s-1 for ATP (pH 8.2, 45°C, mutant K144A); Giardia intestinalis [Zhou 2010a]
- 380 mM-1 s-1 for tRNALeu (pH 8.2, 45°C, mutant K148A); Giardia intestinalis [Zhou 2010a]
- 3800 mM-1 s-1 for Ile-tRNALeu (mutant enzyme R185E, in 100 mM HEPES (pH 7.8), 10 mM MgCl2, at 37°C); Escherichia coli [Tan 2013]
- 3846 mM-1 s-1 for tRNALeu (mutant enzyme Q915K, at pH 8.2 and 30°C); Mycobacterium tuberculosis [Hu 2013]
- 386 mM-1 s-1 for L-leucine (pH 7.5, 65°C, mutant T101A); Pyrococcus horikoshii [Zhou 2010a]
- 4.21 mM-1 s-1 for Natrialba magadii tRNALeu(CAA) (isoform LeuRS1, in 20 mM Tris-HCl, pH 9.0, 3.5 M KCl, 30 mM MgCl2, 1 mM dithiohtreitol, at 40°C); Natrialba magadii [Fang 2014]
- 4.5 mM-1 s-1 for ATP (wild-type, 45°C); Giardia intestinalis [Zhou 2009b]
- 40.8 mM-1 s-1 for ATP (pH 8.2, 45°C, mutant K141A); Giardia intestinalis [Zhou 2010a]
- 40.9 mM-1 s-1 for ATP (pH 8.2, 45°C, mutant K139A); Giardia intestinalis [Zhou 2010a]
- 42.3 mM-1 s-1 for ATP (pH 8.2, 45°C, mutant S153A); Giardia intestinalis [Zhou 2010a]
- 438 mM-1 s-1 for L-leucine (pH 7.5, 65°C, mutant K100A); Pyrococcus horikoshii [Zhou 2010a]
- 442 mM-1 s-1 for tRNALeu (wild-type, 45°C); Giardia intestinalis [Zhou 2009b]
- 45.4 mM-1 s-1 for ATP (pH 8.2, 45°C, mutant K170A); Giardia intestinalis [Zhou 2010a]
- 45.6 mM-1 s-1 for ATP (pH 8.2, 45°C, mutant W155A); Giardia intestinalis [Zhou 2010a]
- 46 mM-1 s-1 for ATP (pH 8.2, 45°C, mutant K148A); Giardia intestinalis [Zhou 2010a]
- 47 mM-1 s-1 for ATP (pH 8.2, 45°C, mutant K166A); Giardia intestinalis [Zhou 2010a]
- 4800 mM-1 s-1 for tRNAGAGLeu (pH 7.8, 65°C, recombinant mutant R98A); Aquifex aeolicus [Yan 2015]
- 49.7 mM-1 s-1 for ATP (pH 8.2, 45°C, mutant K142A); Giardia intestinalis [Zhou 2010a]
- 493 mM-1 s-1 for L-leucine (pH 7.5, 65°C, mutant K100A/Y105A); Pyrococcus horikoshii [Zhou 2010a]
- 498 mM-1 s-1 for L-leucine (pH 7.5, 65°C, mutant E114A); Pyrococcus horikoshii [Zhou 2010a]
- 5.2 mM-1 s-1 for ATP (pH 7.5, 65°C, mutant K100A/Y105A); Pyrococcus horikoshii [Zhou 2010a]
- 5.6 mM-1 s-1 for L-leucine (mutant D399A, pH 7.6, 30°C); Homo sapiens [Pang 2009]
- 50 mM-1 s-1 for tRNAGAGLeu (pH 7.8, 37°C, recombinant mutant R703A); Pyrococcus horikoshii [Yan 2015]
- 500 mM-1 s-1 for tRNAGAGLeu (pH 7.5, 37°C, recombinant mutant R668A); Escherichia coli [Yan 2015]
- 5000 mM-1 s-1 for tRNAGAGLeu (pH 7.8, 65°C, recombinant wild-type enzyme); Aquifex aeolicus [Yan 2015]
- 521 mM-1 s-1 for L-leucine (pH 7.5, 65°C, mutant Y109A); Pyrococcus horikoshii [Zhou 2010a]
- 524 mM-1 s-1 for L-leucine (pH 7.6, 37°C, mutant D399A); Homo sapiens [Chen 2011]
- 541 mM-1 s-1 for L-leucine (pH 7.5, 65°C, mutant D98A); Pyrococcus horikoshii [Zhou 2010a]
- 550 mM-1 s-1 for L-leucine (pH 7.5, 65°C, mutant R106A); Pyrococcus horikoshii [Zhou 2010a]
- 550 mM-1 s-1 for L-leucine (pH 7.5, 65°C, mutant R97A); Pyrococcus horikoshii [Zhou 2010a]
- 565 mM-1 s-1 for L-leucine (pH 7.6, 37°C, wild-type enzyme); Homo sapiens [Chen 2011]
- 57 mM-1 s-1 for tRNALeu (pH 8.2, 45°C, mutant K142A); Giardia intestinalis [Zhou 2010a]
- 586 mM-1 s-1 for L-leucine (pH 7.5, 65°C, mutant W103A); Pyrococcus horikoshii [Zhou 2010a]
- 5889 mM-1 s-1 for tRNALeu (mutant enzyme R921K, at pH 8.2 and 30°C); Mycobacterium tuberculosis [Hu 2013]
- 6.4 mM-1 s-1 for ATP (pH 7.5, 65°C, mutant I115A); Pyrococcus horikoshii [Zhou 2010a]
- 6.6 mM-1 s-1 for ATP (pH 7.5, 65°C, mutant T118A); Pyrococcus horikoshii [Zhou 2010a]
- 6.9 mM-1 s-1 for ATP (pH 7.5, 65°C, mutant E113A); Pyrococcus horikoshii [Zhou 2010a]
- 600 mM-1 s-1 for tRNAUAALeu (pH 7.8, 30°C, recombinant mutant K456A); Mesomycoplasma mobile [Yan 2015]

References:
[Murasugi 1975] Murasugi, A.; Hayashi, H. Purification and properties of leucyl-tRNA synthetase from Candida utilis (1975), Eur. J. Biochem., 57, 169-175.
[Souciet 1982] Souciet, G.; Dietrich, A.; Colas, B.; Razafimahatratra, P.; Weil, J.H. Purification and properties of chloroplast leucyl-tRNA synthetase from a higher plant. Phaseolus vulgaris (1982), J. Biol. Chem., 257, 9598-9604.
[Dietrich 1983] Dietrich, A.; Souciet, G.; Colas, B.; Weil, J.H. Phaseolus vulgaris cytoplasmic leucyl-tRNA synthetase. Purification and comparison of its catalytic, structural, and immunological properties with those of the chloroplastic enzyme (1983), J. Biol. Chem., 258, 12386-12393.
[Kunugi 1986] Kunugi, S.; Uehara-Kunugi, Y.; v.d.Haar, F.; Schischkoff, J.; Freist, W.; Englisch, U.; Cramer, F. Biochemical comparison of the Neurospora crassa wild type and the temperature-sensitive and leucine-auxotroph mutant leu-5 (1986), Eur. J. Biochem., 158, 43-49.
[Chen 2000] Chen, J.F.; Guo, N.N.; Li, T.; Wang, E.D.; Wang, Y.L. CP1 domain in Escherichia coli leucyl-tRNA synthetase is crucial for its editing function (2000), Biochemistry, 39, 6726-6731.
[Chen 2001] Chen, J.F.; Li, T.; Wang, E.D.; Wang, Y.L. Effect of alanine-293 replacement on the activity, ATP binding, and editing of Escherichia coli leucyl-tRNA synthetase (2001), Biochemistry, 40, 1144-1149.
[Bullard 2000] Bullard, J.M.; Cai, Y.C.; Spremulli, L.L. Expression and characterization of the human mitochondrial leucyl-tRNA synthetase (2000), Biochim. Biophys. Acta, 1490, 245-258.
[Xu 2002] Xu, M.G.; Chen, J.F.; Martin, F.; Zhao, M.W.; Eriani, G.; Wang, E.D. Leucyl-tRNA synthetase consisting of two subunits from hyperthermophilic bacteria Aquifex aeolicus (2002), J. Biol. Chem., 277, 41590-41596.
[Du 2003] Du, X.; Wang, E.D. E292 is important for the aminoacylation activity of Escherichia coli leucyl-tRNA synthetase (2003), J. Protein Chem., 22, 71-76.
[Chen 1999] Chen, J.; Li, Y.; Wang, E.; Wang, Y. High-level expression and single-step purification of leucyl-tRNA synthetase from Escherichia coli (1999), Protein Expr. Purif., 15, 115-120.
[Xu 2004a] Xu, M.G.; Li, J.; Du, X.; Wang, E.D. Groups on the side chain of T252 in Escherichia coli leucyl-tRNA synthetase are important for discrimination of amino acids and cell viability (2004), Biochem. Biophys. Res. Commun., 318, 11-16.
[Mursinna 2004] Mursinna, R.S.; Lee, K.W.; Briggs, J.M.; Martinis, S.A. Molecular dissection of a critical specificity determinant within the amino acid editing domain of leucyl-tRNA synthetase (2004), Biochemistry, 43, 155-165.
[Zhai 2005] Zhai, Y.; Martinis, S.A. Two conserved threonines collaborate in the Escherichia coli leucyl-tRNA synthetase amino acid editing mechanism (2005), Biochemistry, 44, 15437-15443.
[Lue 2005] Lue, S.W.; Kelley, S.O. An aminoacyl-tRNA synthetase with a defunct editing site (2005), Biochemistry, 44, 3010-3016.
[Ling 2004] Ling, C.; Zheng, Y.G.; Wang, E.D. High-level expression and single-step purification of leucyl-tRNA synthetase from Aquifex aeolicus (2004), Protein Expr. Purif., 36, 146-149.
[Ma 2006] Ma, J.J.; Zhao, M.W.; Wang, E.D. Split leucine-specific domain of leucyl-tRNA synthetase from the hyperthermophilic bacterium Aquifex aeolicus (2006), Biochemistry, 45, 14809-14816.
[Lue 2007] Lue, S.W.; Kelley, S.O. A single residue in leucyl-tRNA synthetase affecting amino acid specificity and tRNA aminoacylation (2007), Biochemistry, 46, 4466-4472.
[Vu 2007] Vu, M.T.; Martinis, S.A. A unique insert of leucyl-tRNA synthetase is required for aminoacylation and not amino acid editing (2007), Biochemistry, 46, 5170-5176.
[Nawaz 2007] Nawaz, M.H.; Pang, Y.L.; Martinis, S.A. Molecular and functional dissection of a putative RNA-binding region in yeast mitochondrial leucyl-tRNA synthetase (2007), J. Mol. Biol., 367, 384-394.
[Yao 2008a] Yao, P.; Zhou, X.L.; He, R.; Xue, M.Q.; Zheng, Y.G.; Wang, Y.F.; Wang, E.D. Unique residues crucial for optimal editing in yeast cytoplasmic Leucyl-tRNA synthetase are revealed by using a novel knockout yeast strain (2008), J. Biol. Chem., 283, 22591-22600.
[Zhou 2009a] Zhou, X.L.; Wang, E.D. Two tyrosine residues outside the editing active site in Giardia lamblia leucyl-tRNA synthetase are essential for the post-transfer editing (2009), Biochem. Biophys. Res. Commun., 386, 510-515.
[Zhou 2009b] Zhou, X.L.; Yao, P.; Ruan, L.L.; Zhu, B.; Luo, J.; Qu, L.H.; Wang, E.D. A unique insertion in the CP1 domain of Giardia lamblia leucyl-tRNA synthetase (2009), Biochemistry, 48, 1340-1347.
[Pang 2009] Pang, Y.L.; Martinis, S.A. A paradigm shift for the amino acid editing mechanism of human cytoplasmic leucyl-tRNA synthetase (2009), Biochemistry, 48, 8958-8964.
[Tang 2009] Tang, Y.; Wang, P.; Van Deventer, J.; Link, A.; Tirrell, D. Introduction of an aliphatic ketone into recombinant proteins in a bacterial strain that overexpresses an editing-impaired leucyl-tRNA synthetase (2009), ChemBioChem, 10, 2188-2190.
[Zhu 2009] Zhu, B.; Yao, P.; Tan, M.; Eriani, G.; Wang, E. tRNA-independent pretransfer editing by class I leucyl-tRNA synthetase (2009), J. Biol. Chem., 284, 3418-3424.
[Zhou 2010a] Zhou, X.L.; Wang, M.; Tan, M.; Huang, Q.; Eriani, G.; Wang, E.D. Functional characterization of leucine-specific domain 1 from eukaryal and archaeal leucyl-tRNA synthetases (2010), Biochem. J., 429, 505-513.
[Zhou 2010b] Zhou, X.L.; Tan, M.; Wang, M.; Chen, X.; Wang, E.D. Post-transfer editing by a eukaryotic leucyl-tRNA synthetase resistant to the broad-spectrum drug AN2690 (2010), Biochem. J., 430, 325-333.
[Chen 2011] Chen, X.; Ma, J.J.; Tan, M.; Yao, P.; Hu, Q.H.; Eriani, G.; Wang, E.D. Modular pathways for editing non-cognate amino acids by human cytoplasmic leucyl-tRNA synthetase (2011), Nucleic Acids Res., 39, 235-247.
[Tan 2013] Tan, M.; Zhu, B.; Liu, R.J.; Chen, X.; Zhou, X.L.; Wang, E.D. Interdomain communication modulates the tRNA-dependent pre-transfer editing of leucyl-tRNA synthetase (2013), Biochem. J., 449, 123-131.
[Hu 2013] Hu, Q.H.; Huang, Q.; Wang, E.D. Crucial role of the C-terminal domain of Mycobacterium tuberculosis leucyl-tRNA synthetase in aminoacylation and editing (2013), Nucleic Acids Res., 41, 1859-1872.
[Fang 2014] Fang, Z.P.; Wang, M.; Ruan, Z.R.; Tan, M.; Liu, R.J.; Zhou, M.; Zhou, X.L.; Wang, E.D. Coexistence of bacterial leucyl-tRNA synthetases with archaeal tRNA binding domains that distinguish tRNALeu in the archaeal mode (2014), Nucleic Acids Res., 42, 5109-5124.
[Yan 2015] Yan, W.; Ye, Q.; Tan, M.; Chen, X.; Eriani, G.; Wang, E.D. Modulation of aminoacylation and editing properties of leucyl-tRNA synthetase by a conserved structural module (2015), J. Biol. Chem., 290, 12256-12267 .